dUTP (cpd00358) in ModelSEED biochemistry

formula C9H11N2O14P3, charge -4, mass 465.0; SMILES O=c1ccn([C@H]2C[C@H](O)[C@@H](COP(=O)([O-])OP(=O)([O-])OP(=O)([O-])[O-])O2)c(=O)[nH]1; InChIKey AHCYMLUZIRLXAA-SHYZEUOFSA-J

Synonyms: 2'-Deoxyuridine 5'-triphosphate; 2'-deoxy-5'-O-({[(phosphonatooxy)phosphinato]oxy}phosphinato)uridine; 2'-deoxyuridine-5'-triphosphate; 2'-deoxyuridine-5'-triphosphate tetraanion; 2'-deoxyuridine-5'-triphosphate(4-); dUTP tetraanion; deoxy-UTP; deoxy-UTP(4-)

KEGG C00460; MetaCyc DUTP; ChEBI 61555; BiGG dutp

Formed in:
- H2O + H+ + dCTP <=> NH3 + dUTP (rxn01672, EC 3.5.4.13)
- ATP + dUDP <=> ADP + dUTP (rxn01678, EC 2.7.4.6)
- UTP + trdrd <=> H2O + dUTP + trdox (rxn05236, EC 1.17.4.2)
- UTP + flavodoxin (reduced) <=> H2O + dUTP + flavodoxin (oxidized) (rxn09238)
- UTP + thioredoxin-dithiol <=> H2O + dUTP + trdox (rxn13138)
- UTP + 2 H+ + Reduced-flavodoxins <=> H2O + dUTP + Oxidized-flavodoxins (rxn26472)
- dUTP [outside] <=> dUTP [inside] (rxn29334)
- H+ [outside] + dUTP [outside] <=> H+ [inside] + dUTP [inside] (rxn29866)
- dCTP => NH3 + dUTP (rxn30650)
- UTP + 2 H+ + Reduced flavodoxin <=> H2O + dUTP + Oxidized flavodoxin (rxn32887)
- ATP + Deoxy-UDP <=> ADP + dUTP (rxn34048, EC 2.7.4.6)
- ADP [inside] + dUTP [outside] <=> ADP [outside] + dUTP [inside] (rxn34171)
- Formate + UTP + H+ => H2O + CO2 + dUTP (rxn53185)
Consumed in:
- H2O + dUTP => PPi + H+ + dUMP (rxn01519, EC 3.6.1.19, 3.6.1.23)
- H2O + dUTP => Phosphate + H+ + dUDP (rxn01677, EC 3.6.1.15, 3.6.1.39)
- Uridine + dUTP <=> H+ + UMP + dUDP (rxn01679, EC 2.7.1.48)
- dUTP + Cytidine <=> CMP + H+ + dUDP (rxn01706, EC 2.7.1.48)
- dUTP => PPi + dUMP (rxn30663)
- dUTP => UTP (rxn30990)
- H2O + dUTP <=> PPi + Deoxy-UMP (rxn34041, EC 3.6.1.23)
- dUTP + Deoxycytidine <=> H+ + dCMP + dUDP (rxn36685, EC 2.7.1.74)
- dUTP + phytolmonophosphate <=> dUDP + Phytyl diphosphate (rxn37298, EC 2.7.4.-)
- H2O + dUTP + Ox-Thioredoxin <=> UTP + Red-Thioredoxin (rxn39248)
- 2 H2O + dUTP => 2 Phosphate + 2 H+ + dUMP (rxn42430)